Curated chemical-gene interactions, Comparative Toxicogenomics Database
Organism: Oncorhynchus mykiss

Interactions in context:
- the compound inhibits the reaction [lipopolysaccharide, Escherichia coli O111 B4 results in increased expression of IL1B mRNA] (PMID 33542403)

Effects on cell and tissue processes:
- the compound inhibits the reaction [[lipopolysaccharide, Escherichia coli O111 B4 results in increased leukocyte activation] which results in increased expression of IL1B mRNA], in Head Kidney, Leukocytes (PMID 33542403)
- the compound inhibits the reaction [[[lipopolysaccharide, Escherichia coli O111 B4 results in increased leukocyte activation] which results in increased reactive oxygen species metabolic process] which results in increased abundance of Reactive Oxygen Species], in Head Kidney, Leukocytes (PMID 33542403)
- the compound promotes the reaction [[lipopolysaccharide, Escherichia coli O111 B4 results in increased leukocyte activation] which results in increased phagocytosis], in Head Kidney, Leukocytes (PMID 33542403)
- the compound results in increased phagocytosis, in Head Kidney, Leukocytes (PMID 33542403)
- the compound affects reactive oxygen species metabolic process, in Head Kidney, Leukocytes (PMID 33542403)
- [the compound affects reactive oxygen species metabolic process] which results in decreased abundance of Reactive Oxygen Species, in Head Kidney, Leukocytes (PMID 33542403)

Compound: Ethylene Glycol (MeSH D019855)
